Kinetic measurements of one enzymatic reaction
Bacillus licheniformis: unspecific monooxygenase (EC 1.14.14.1), cypE (Q65GU6). Source: Cloning, expression and characterisation of CYP102A7, a self-sufficient P450 monooxygenase from Bacillus licheniformis (PMID 18483737).
  forward direction; rate law Michaelis-Menten; recombinant; pH 7.5; concentration(Palmitoleic acid) 0 to 0.0003 M, concentration(NADPH) 0.00015 M, Km(Palmitoleic acid) 1.65e-05 ± 3.7e-06 M, concentration(unknown compound) 5e-08 to 1.5e-06 M, kcat 22.82 ± 3.083 s^-1

Reaction: H+ + NADPH + O2 + Palmitoleic acid <-> H2O + NADP+ + Hydroxylated palmitoleic acid (SABIO-RK)
MetaNetX Reaction: MNXR130175